MNXR199794: reaction in the MetaNetX namespace

Reaction: (S)-methylmalonyl-CoA (MNXM1107904) + a holo [SpnA polyketide synthase] (MNXM1563127) + H(+) (MNXM1) = CO2 (MNXM13) + propanoyl-[SpnA polyketide synthase] (MNXM1563066) + CoA (MNXM727276)
Mass and charge balanced.
Compounds:
- (S)-methylmalonyl-CoA (MNXM1107904; chebi:57327), C25H35N7O19P3S, charge -5, SMILES C[C@@H](C(=O)[O-])C(=O)SCCNC(=O)CCNC(=O)[C@H](O)C(C)(C)COP(=O)([O-])OP(=O)([O-])OC[C@H]1O[C@@H](N2C=NC3=C2N=CN=C3N)[C@H](O)[C@@H]1OP(=O)([O-])[O-]
- a holo [SpnA polyketide synthase] (MNXM1563127; metacycM:SpnA-PKS), C14H25N3O8PS*2, charge -1, SMILES [*]N[C@@H](COP(=O)([O-])OCC(C)(C)[C@@H](O)C(=O)NCCC(=O)NCCS)C([*])=O
- H(+) (MNXM1; mnx:PROTON), H, charge 1, SMILES [H+]
- CO2 (MNXM13; chebi:16526), CO2, charge 0, SMILES O=C=O
- propanoyl-[SpnA polyketide synthase] (MNXM1563066; metacycM:Propanoyl-SpnA), C17H29N3O9PS*2, charge -1, SMILES [*]N[C@@H](COP(=O)([O-])OCC(C)(C)[C@@H](O)C(=O)NCCC(=O)NCCSC(=O)CC)C([*])=O
- CoA (MNXM727276; chebi:57287), C21H32N7O16P3S, charge -4, SMILES CC(C)(COP(=O)([O-])OP(=O)([O-])OC[C@H]1O[C@@H](N2C=NC3=C2N=CN=C3N)[C@H](O)[C@@H]1OP(=O)([O-])[O-])[C@@H](O)C(=O)NCCC(=O)NCCS

The same reaction in each source database:
- MetaCyc RXN-23103: (S)-methylmalonyl-CoA + a holo [SpnA polyketide synthase] + H+ => propanoyl-[SpnA polyketide synthase] + coenzyme A + CO2
